# RhaR regulon

Organism: Actinosynnema mirum DSM 43827
Source: RegPrecise 3
Regulator type: Transcription factor
Regulation mode: repressor
Size: 14 genes in 3 operons
Method: comparative genomics reconstruction; positions are relative to the first gene's start codon

Regulated operons:
Operon rhiL-rhiF-rhiG-Amir_0973-rhaM-rhaR
  Sites: CCTGTGAACCGATTCAACGC at -132 (score 4.7); GGCTTGAACCGATTCAACCA at -34 (score 5.1)
  rhiL (Amir_0970): Putatuve rhamnogalacturonides ABC transporter, substrate-binding protein
  rhiF (Amir_0971): Putatuve rhamnogalacturonides ABC transporter, permease component 1
  rhiG (Amir_0972): Putatuve rhamnogalacturonides ABC transporter, permease component 2
  Amir_0973: hypothetical protein
  rhaM (Amir_0974): L-rhamnose mutarotase
  rhaR (Amir_0975): Transcriptional regulator of rhamnose utilization, LacI family
Operon rhaR
  Sites: GGAATGAAAGGTTTCAATCT at -167 (score 5.1); CGGCTAAATCGTTTCAAGCT at -46 (score 4.6)
  rhaR (Amir_3040): Transcriptional regulator of rhamnose utilization, LacI family
Operon rhaG-rhaH-rhaJ-rhaF-rhaI-rhaEW-rhaB
  Sites: AGCTTGAAACGATTTAGCCG at -152 (score 4.6); AGATTGAAACCTTTCATTCC at -31 (score 5.1)
  rhaG (Amir_3041): L-rhamnose ABC transporter, duplicated ATP-binding component
  rhaH (Amir_3042): L-rhamnose ABC transporter, permease component 2
  rhaJ (Amir_3043): L-rhamnose ABC transporter, permease component 1
  rhaF (Amir_3044): L-rhamnose ABC transporter, duplicated periplasmic rhamnose-binding protein
  rhaI (Amir_3045): Predicted L-rhamnose isomerase RhaI (EC 5.3.1.14)
  rhaEW (Amir_3046): Predicted rhamnulose-1-phosphate aldolase (EC 4.1.2.19) / Predicted lactaldehyde dehydrogenase (EC 1.2.1.22)
  rhaB (Amir_3047): Rhamnulokinase (EC 2.7.1.5)

Biological process: Rhamnose utilization
Effector: Rhamnose
Regulator family: LacI
Regulator locus tag: Amir_0975, Amir_3040
Regulog: RhaR - Frankineae/Propionibacterineae/Pseudonocardiaceae
